Pathway: tetrahydrofolate interconversion
Organism: Burkholderia lata (strain ATCC 17760 / DSM 23089 / LMG 22485 / NCIMB 9086 / R18194 / 383)

Class: One-carbon metabolism

Member: Bifunctional protein FolD, gene folD (Bcep18194_A5446), UniProt Q39ES6, EC 1.5.1.5, 3.5.4.9
  (6R)-5,10-methylene-5,6,7,8-tetrahydrofolate + NADP(+) = (6R)-5,10-methenyltetrahydrofolate + NADPH [RHEA:22812]
  (6R)-5,10-methenyltetrahydrofolate + H2O = (6R)-10-formyltetrahydrofolate + H(+) [RHEA:23700]
  Function: Catalyzes the oxidation of 5,10-methylenetetrahydrofolate to 5,10-methenyltetrahydrofolate and then the hydrolysis of 5,10-methenyltetrahydrofolate to 10-formyltetrahydrofolate.
  Evidence for the pathway: by sequence model
Member: Serine hydroxymethyltransferase 1, gene glyA1 (Bcep18194_B0571), UniProt Q39A26, EC 2.1.2.1
  (6R)-5,10-methylene-5,6,7,8-tetrahydrofolate + glycine + H2O = (6S)-5,6,7,8-tetrahydrofolate + L-serine [RHEA:15481]
  Cofactors: pyridoxal 5'-phosphate
  Location: Cytoplasm
  Function: Catalyzes the reversible interconversion of serine and glycine with tetrahydrofolate (THF) serving as the one-carbon carrier. This reaction serves as the major source of one-carbon groups required for the biosynthesis of purines, thymidylate, methionine, and other important biomolecules. Also exhibits THF-independent aldolase activity toward beta-hydroxyamino acids, producing glycine and aldehydes, via a retro-aldol mechanism.
  Evidence for the pathway: by sequence model
Member: Serine hydroxymethyltransferase 2, gene glyA2 (Bcep18194_B2754), UniProt Q391K1, EC 2.1.2.1
  (6R)-5,10-methylene-5,6,7,8-tetrahydrofolate + glycine + H2O = (6S)-5,6,7,8-tetrahydrofolate + L-serine [RHEA:15481]
  Cofactors: pyridoxal 5'-phosphate
  Location: Cytoplasm
  Function: Catalyzes the reversible interconversion of serine and glycine with tetrahydrofolate (THF) serving as the one-carbon carrier. This reaction serves as the major source of one-carbon groups required for the biosynthesis of purines, thymidylate, methionine, and other important biomolecules. Also exhibits THF-independent aldolase activity toward beta-hydroxyamino acids, producing glycine and aldehydes, via a retro-aldol mechanism.
  Evidence for the pathway: by sequence model
Member: Serine hydroxymethyltransferase 3, gene glyA3 (Bcep18194_A3895), UniProt Q39J72, EC 2.1.2.1
  (6R)-5,10-methylene-5,6,7,8-tetrahydrofolate + glycine + H2O = (6S)-5,6,7,8-tetrahydrofolate + L-serine [RHEA:15481]
  Cofactors: pyridoxal 5'-phosphate
  Location: Cytoplasm
  Function: Catalyzes the reversible interconversion of serine and glycine with tetrahydrofolate (THF) serving as the one-carbon carrier. This reaction serves as the major source of one-carbon groups required for the biosynthesis of purines, thymidylate, methionine, and other important biomolecules. Also exhibits THF-independent aldolase activity toward beta-hydroxyamino acids, producing glycine and aldehydes, via a retro-aldol mechanism.
  Evidence for the pathway: by sequence model
